Reaction: Reduced glutathione + Ethacrynic acid <-> HCl + S-(Ethacrynyl)glutathione (SABIO-RK)

Gallus gallus: glutathione transferase (EC 2.5.1.18), P26697. Source: Characterization of chicken-liver glutathione S-transferase (GST) A1-1 and A2-2 isoenzymes and their site-directed mutants heterologously expressed in Escherichia coli: identification of Lys-15 and Ser-208 on cGSTA1-1 as residues interacting with ethacrynic acid (PMID 9359434).
  - Reduced glutathione + Ethacrynic acid => HCl + S-(Ethacrynyl)glutathione; tissue liver; rate law Michaelis-Menten; recombinant; pH 6.5, 25 °C; concentration(Reduced glutathione) 0.001 M, kcat 0.35 ± 0.004 s^-1, Vmax 3.4e-05 ± 5e-07 mol s^-1 g^-1, kcat/Km(Ethacrynic acid) 1.2e+04 M^-1 s^-1, Km(Ethacrynic acid) 2.8e-05 ± 4.7e-07 M
  - Reduced glutathione + Ethacrynic acid => HCl + S-(Ethacrynyl)glutathione; tissue liver
  - Ethacrynic acid + Reduced glutathione => HCl + S-(Ethacrynyl)glutathione; tissue liver
Gallus gallus: glutathione transferase (EC 2.5.1.18), Q08392. Source: Characterization of chicken-liver glutathione S-transferase (GST) A1-1 and A2-2 isoenzymes and their site-directed mutants heterologously expressed in Escherichia coli: identification of Lys-15 and Ser-208 on cGSTA1-1 as residues interacting with ethacrynic acid (PMID 9359434).
  - Ethacrynic acid + Reduced glutathione => HCl + S-(Ethacrynyl)glutathione; tissue liver; rate law Michaelis-Menten; recombinant; pH 6.5, 25 °C; kcat/Km(Ethacrynic acid) 4000 M^-1 s^-1, Km(Ethacrynic acid) 4.29e-05 ± 3.2e-06 M, concentration(Reduced glutathione) 0.001 M, kcat 0.18 ± 0.005 s^-1, Vmax 9.333e-06 ± 5e-07 mol s^-1 g^-1
  - Reduced glutathione + Ethacrynic acid => S-(Ethacrynyl)glutathione + HCl; tissue liver
  - Ethacrynic acid + Reduced glutathione => HCl + S-(Ethacrynyl)glutathione; tissue liver